MITOCHONDRIAL COMPLEX III DEFICIENCY (disorder)
Organism: Homo sapiens
Source: DisGeNet, disease

Members (8):
1. CYC1, LYRM7, TTC19, UQCC2, UQCC3, UQCRB, UQCRC2, UQCRQ